MNXR118380: sophorosyloxyfatty acid 6',6''-diacetate acetylesterase

Reaction: a sophorosyloxyfatty acid  O(6'')-acetate + acetate = a sophorosyloxyfatty acid 6',6''-diacetate + H2O
Not balanced or not checked.
Compounds:
- a sophorosyloxyfatty acid  O(6'')-acetate (MNXM114352; metacycM:Sophorosyloxy-FAs-O-6-Acet)
- acetate (MNXM26; chebi:30089), C2H3O2, charge -1, SMILES CC(=O)[O-]
- a sophorosyloxyfatty acid 6',6''-diacetate (MNXM114483; metacycM:Sophorosyloxy-FAs-O-6-Diacet)
- H2O (WATER; mnx:WATER), H2O, charge 0, SMILES [H]O[H]
EC numbers: 3.1.1.6 (acetylesterase)

The same reaction in each source database:
- MetaCyc RXN-13889 (sophorosyloxyfatty acid 6',6''-diacetate acetylesterase): a sophorosyloxyfatty acid 6',6''-diacetate + H2O => a sophorosyloxyfatty acid  O(6'')-acetate + acetate + H+
